Reaction: N-acetyl-D-glucosamine (MNXM1105935) + Keratan sulfate I, degradation product 35 (MNXM8801) = Keratan sulfate I, degradation product 34 (MNXM11991) + H2O (WATER)
Not balanced or not checked.
Compounds:
- N-acetyl-D-glucosamine (MNXM1105935; chebi:506227), C8H15NO6, charge 0, SMILES CC(=O)N[C@H]1C(O)O[C@H](CO)[C@@H](O)[C@@H]1O
- Keratan sulfate I, degradation product 35 (MNXM8801; biggM:ksi_deg35)
- Keratan sulfate I, degradation product 34 (MNXM11991; biggM:ksi_deg34)
- H2O (WATER; mnx:WATER), H2O, charge 0, SMILES [H]O[H]

The same reaction in each source database:
- BiGG: N-Acetyl-D-glucosamine + Keratan sulfate I, degradation product 35 = H2O H2O + Keratan sulfate I, degradation product 34

Names: Beta-N-acetylhexosaminidase, lysosomal

Source identifiers: BiGG NACHEX19ly
MetaNetX MNXR101818
